Molybdopterin biosynthesis in Stenotrophomonas maltophilia (strain R551-3)

Class: Cofactor biosynthesis

Member: GTP 3',8-cyclase, gene moaA (Smal_2244), UniProt B4SL67, EC 4.1.99.22
  GTP + AH2 + S-adenosyl-L-methionine = (8S)-3',8-cyclo-7,8-dihydroguanosine 5'-triphosphate + 5'-deoxyadenosine + L-methionine + A + H(+) [RHEA:49576]
  Cofactors: [4Fe-4S] cluster
  Function: Catalyzes the cyclization of GTP to (8S)-3',8-cyclo-7,8-dihydroguanosine 5'-triphosphate.
  Evidence for the pathway: by sequence model
